Meropenem Predicted Metabolism Pathway new (PW176092)

Organism: Homo sapiens
Category: Metabolic

Summary
Metabolites of Meropenem are predicted with biotransformer.

Proteins
Cytochrome P450 3A4 (CYP3A4, P08684)

Compounds and other labels in the diagram
Liver; Meropenem

References
PMID 35536252